EC 3.4.21.5: thrombin

Reaction catalysed:
- Selective cleavage of Arg-|-Gly bonds in fibrinogen to form fibrin and release fibrinopeptides A and B
Other names: fibrinogenase
Comments:
- More selective than trypsin and plasmin.
- Belongs to peptidase family S1.
- Formerly EC 3.4.4.13.
Class: Hydrolases (EC 3.-.-.-) > Acting on peptide bonds (peptidases) (EC 3.4.-.-) > Serine endopeptidases (EC 3.4.21.-)

Swiss-Prot proteins (7 in 7 organisms):
- Bos taurus (Bovine): F2 (P00735)
- Homo sapiens (Human): F2 (P00734)
- Mus musculus (Mouse): F2 (P19221)
- Pongo abelii (Sumatran orangutan) (Pongo pygmaeus abelii): F2 (Q5R537)
- Rattus norvegicus (Rat): F2 (P18292)
- Salmo salar (Atlantic salmon): P84122
- Sus scrofa (Pig): F2 (Q19AZ8)
